Reported regulatory mechanisms of ferroptosis
Ferroptosis-mediated immune responses in osteoporosis. Wang Xiao, et al. J Orthop Translat. 2025 May;52(NA). PMC12017889, F1

Reported regulatory mechanisms of ferroptosis. Ferroptosis can occur through several major pathway, including antioxidant metabolism, iron metabolism, lipid metabolism, autophagy, cell signaling pathway, etc

Automatic matches of the figure's words to Homo sapiens gene names (unchecked): STEAP3, ACSL4, LPCAT3, SLC7A11, GPX4, LPO, NCOA4, FTH1, FTL, MTOR
